MNXR173035: non-specific serine/threonine protein kinase

Reaction: Myosin light chain + ATP = Myosin light chain phosphate + ADP
Not balanced or not checked.
EC numbers: 2.7.11.1 (non-specific serine/threonine protein kinase); 2.7.11.18 ([myosin light-chain] kinase)

The same reaction in each source database:
- SABIO-RK 2983: ATP + Myosin light chain = ADP + Myosin light chain phosphate
